arabinosyltransferase
KEGG ortholog K20784
Symbol: XEG113
EC: 2.4.2.-

Pathways
Other types of O-glycan biosynthesis (map00514)

Functional classification
KEGG Orthology (KO) > Brite Hierarchies > Protein families: metabolism > Glycosyltransferases
Glycosyltransferases > Glycan extension > O-Glycan

Genes in model organisms
Arabidopsis thaliana (thale cress): XEG113
Oryza sativa japonica (Japanese rice): 4333340

Cross-references
GO: 0052636
CAZy: GT77

References
Roycewicz PS and Malamy JE. Cell wall properties play an important role in the emergence of lateral root primordia from the parent root. J Exp Bot 65:2057-69 (2014) doi:10.1093/jxb/eru056
